MIBiG BGC0001094: enacyloxin IIa

Organism: Burkholderia ambifaria AMMD (NCBI taxon 339670)
Biosynthetic class: NRPS, Type I; PKS
Locus: CP000442.1, positions 393560-464973
Annotation: completeness unknown, quality questionable.

Compounds
- enacyloxin IIa: C33H45Cl2NO11, 701.2370 Da; SMILES CC\C=C\C(OC(N)=O)C(Cl)C(O)CC(=O)C(O)C(O)C(C)C(\Cl)=C\C=C\C=C(/C)\C=C\C=C\C(=O)O[C@@H]1C[C@H](CC[C@@H]1O)C(O)=O; bioactivity: antibacterial; database ids npatlas:NPA011770

Genes, in cluster order
- Bamb_5910 (ABI91455.1; 237 aa, + strand): transcriptional regulator, LuxR family. predicted role: regulatory
- Bamb_5911 (ABI91456.1; 115 aa, + strand): LuxR family transcriptional regulator
- Bamb_5912 (ABI91457.1; 275 aa, + strand): Xylose isomerase domain protein TIM barrel
- Bamb_5913 (ABI91458.1; 304 aa, + strand): shikimate dehydrogenase. EC 1.1.1.25
- Bamb_5914 (ABI91459.1; 337 aa, - strand): Alcohol dehydrogenase, zinc-binding domain protein. predicted role: biosynthetic, additional; domain order PKS_ER
- Bamb_5915 (ABI91460.1; 512 aa, - strand): condensation domain protein. predicted role: biosynthetic, additional; domain order Condensation_LCL
- Bamb_5916 (ABI91461.1; 413 aa, - strand): L-carnitine dehydratase/bile acid-inducible protein F. predicted role: biosynthetic, additional
- Bamb_5917 (ABI91462.1; 315 aa, - strand): phosphopantetheine-binding protein. predicted role: biosynthetic, additional; domain order PKS_DHt - PCP
- Bamb_5918 (ABI91463.1; 352 aa, - strand): NADH:flavin oxidoreductase/NADH oxidase. predicted role: biosynthetic, additional
- Bamb_5919 (ABI91464.1; 2463 aa, - strand): beta-ketoacyl synthase. predicted role: biosynthetic; domain order PKS_KS(Hybrid-KS) - PKS_DH - PKS_KR - PKS_PP - PKS_KS(Trans-AT-KS) - Trans-AT_docking
- Bamb_5920 (ABI91465.1; 2975 aa, - strand): beta-ketoacyl synthase. predicted role: biosynthetic, additional; domain order PKS_KS(Hybrid-KS) - PKS_DH - cMT - PKS_KR - ACP - PKS_KS(Hybrid-KS) - PKS_DH - ACP
- Bamb_5921 (ABI91466.1; 2985 aa, - strand): beta-ketoacyl synthase. predicted role: biosynthetic; domain order PKS_KS(Hybrid-KS) - PKS_AT - PKS_KR - ACP - PKS_KS(Hybrid-KS) - PKS_DH2 - PKS_KR - PKS_PP
- Bamb_5922 (ABI91467.1; 2021 aa, - strand): beta-ketoacyl synthase. predicted role: biosynthetic, additional; domain order PKS_KS(Hybrid-KS) - PKS_DH - cMT - PKS_KR - PKS_PP
- Bamb_5923 (ABI91468.1; 1745 aa, - strand): beta-ketoacyl synthase. predicted role: biosynthetic, additional; domain order PKS_KR - PKS_PP - PKS_KS(Modular-KS) - PKS_KR - PKS_PP
- Bamb_5924 (ABI91469.1; 2201 aa, - strand): beta-ketoacyl synthase. predicted role: biosynthetic, additional; domain order PKS_KS(Hybrid-KS) - PKS_KR - PKS_PP - PKS_KS(Hybrid-KS)
- Bamb_5925 (ABI91470.1; 2644 aa, - strand): beta-ketoacyl synthase. predicted role: biosynthetic; domain order GNAT - PKS_PP - PKS_KS(Hybrid-KS) - PKS_AT - PKS_DH - PKS_KR - PKS_PP
- Bamb_5926 (ABI91471.1; 266 aa, - strand): Thioesterase. predicted role: biosynthetic, additional; domain order Thioesterase
- Bamb_5927 (ABI91472.1; 311 aa, - strand): Aspartyl/Asparaginyl beta-hydroxylase
- Bamb_5928 (ABI91473.1; 515 aa, - strand): FAD dependent oxidoreductase. predicted role: biosynthetic, additional; domains DAO, Trp_halogenase
- Bamb_5929 (ABI91474.1; 206 aa, + strand): hypothetical protein
- Bamb_5930 (ABI91475.1; 594 aa, - strand): Carbamoyltransferase. predicted role: biosynthetic, additional; domains Carbam_trans_N
- Bamb_5931 (ABI91476.1; 200 aa, - strand): hypothetical protein
- Bamb_5932 (ABI91477.1; 671 aa, - strand): quinate/shikimate dehydrogenase, putative
- Bamb_5933 (ABI91478.1; 456 aa, - strand): MATE efflux family protein. predicted role: transport

References: PMID 21609847